Argininosuccinate synthase (ARG1, YOL058W, UniProt P22768); also called Citrulline--aspartate ligase

Organism: Saccharomyces cerevisiae S288C
EC: 6.3.4.5
General function: Involved in argininosuccinate synthase activity
Specific function: In yeast, as can have a catabolic function since it allows efficient utilization of citrulline via arginine and the reactions involved in the arginase pathway

Pathways
Alanine, aspartate and glutamate metabolism (ec00250); Arginine and proline metabolism (ec00330)

Reactions
Adenosine triphosphate + Citrulline + L-Aspartic acid => Pyrophosphate + Adenosine monophosphate + Argininosuccinic acid
L-Aspartic acid + Adenosine triphosphate + Citrulline <=> Adenosine monophosphate + Pyrophosphate + Argininosuccinic acid + hydron

Metabolites
Argininosuccinic acid; Citrulline; Adenosine monophosphate; Adenosine triphosphate; Pyrophosphate; (N(omega)-L-arginino)succinic acid; hydron; L-Aspartic acid

Gene Ontology
Function: catalytic activity; argininosuccinate synthase activity; ligase activity; ligase activity, forming carbon-nitrogen bonds; binding; nucleoside binding; purine nucleoside binding; adenyl nucleotide binding; adenyl ribonucleotide binding; ATP binding
Process: arginine metabolic process; arginine biosynthetic process; metabolic process; cellular metabolic process; cellular amino acid and derivative metabolic process; cellular amino acid metabolic process; glutamine family amino acid metabolic process

References
PMID 2123815, PMID 8789261, PMID 9169874, PMID 2897249, PMID 14562106